MNXR114240: LysW-L-glutamate-5-semialdehyde:NADP+ 5-oxidoreductase (phosphorylating)

Reaction: C-terminal-gamma-(L-glutamyl 5-semialdehyde)-L-glutamyl group + NADP(+) + phosphate = C-terminal-gamma-(5-phospho-L-glutamyl )-L-glutamate group + NADPH
Not balanced or not checked.
EC numbers: 1.2.1.106 ([amino-group carrier protein]-5-phospho-L-glutamate reductase)

The same reaction in each source database:
- KEGG R10931 (LysW-L-glutamate-5-semialdehyde:NADP+ 5-oxidoreductase (phosphorylating)): LysW-L-glutamyl 5-phosphate + NADPH + H+ <=> LysW-L-glutamate 5-semialdehyde + NADP+ + Orthophosphate
- MetaCyc RXN-15006: an [amino-group carrier protein]-C-terminal-gamma-(L-glutamate 5-semialdehyde-2-yl)-L-glutamate + NADP+ + phosphate <= an [amino-group carrier protein]-C-terminal-gamma-(5-phospho-L-glutamyl)-L-glutamate + NADPH + H+
- ModelSEED rxn44270: NADP + Phosphate + LysW-L-glutamate-5-semialdehyde = NADPH + H+ + LysW-L-glutamate-5-phosphate
